ZYX (zyxin)
Signalling relations curated in SPIKE. Organism: Homo sapiens.

- Downstream: ZYX regulates (effect not stated) VASP. Extracted automatically from Kegg XML filespath:hsa04510
- Interacts with: ACTN1 (IP) [PMID 16713569]; HIPK3 (IP) [PMID 15231748, 16713569]; RPH3AL (IP) [PMID 16713569]; VASP (IP) [PMID 16713569]; ATXN1 (IP) [PMID 16713569]; SREBF2 (Y2H) [PMID 20936779]; ENAH (IP) [PMID 16713569]; VAV1 (IP) [PMID 16713569]; WNK1 (Y2H) [PMID 20936779]; VAV3 (IP) [PMID 16713569]; LATS1 (IP) [PMID 16713569]; NEBL (IP) [PMID 16713569]